# xylan degradation locus of Flavobacterium johnsoniae (PUL0480)

Experimentally studied polysaccharide utilization locus (dbCAN-PUL).
Substrate: xylan
Direction: degradation
Organism: Flavobacterium johnsoniae
Genome: NC_009441.1 , 4577233-4596884
Loci: Fjoh_3861-Fjoh_3869
Evidence: growth assay
PMID: 19717629
CAZyme families: GH10,GH16,GH3,GH8
Paper: Novel features of the polysaccharide-digesting gliding bacterium Flavobacterium johnsoniae as revealed by genome sequence analysis. 19717629, Appl Environ Microbiol. 2009 Nov;75(21):6864-75. doi: 10.1128/AEM.01495-09. Epub 2009 Aug 28.

The 6.10-Mb genome sequence of the aerobic chitin-digesting gliding bacterium Flavobacterium johnsoniae (phylum Bacteroidetes) is presented. F. johnsoniae is a model organism for studies of bacteroidete gliding motility, gene regulation, and biochemistry. The mechanism of F. johnsoniae gliding is novel, and genome analysis confirms that it does not involve well-studied motility organelles, such as flagella or type IV pili. The motility machinery is composed of Gld proteins in the cell envelope that are thought to comprise the "motor" and SprB, which is thought to function as a cell surface adhesin that is propelled by the motor. Analysis of the genome identified genes related to sprB that may encode alternative adhesins used for movement over different surfaces. Comparative genome analysis revealed that some of the gld and spr genes are found in nongliding bacteroidetes and may encode components of a novel protein secretion system. F. johnsoniae digests proteins, and 125 predicted peptidases were identified. F. johnsoniae also digests numerous polysaccharides, and 138 glycoside hydrolases, 9 polysaccharide lyases, and 17 carbohydrate esterases were predicted. The unexpected ability of F. johnsoniae to digest hemicelluloses, such as xylans, mannans, and xyloglucans, was predicted based on the genome analysis and confirmed experimentally. Numerous predicted cell surface proteins related to Bacteroides thetaiotaomicron SusC and SusD, which are likely involved in binding of oligosaccharides and transport across the outer membrane, were also identified. Genes required for synthesis of the novel outer membrane flexirubin pigments were identified by a combination of genome analysis and genetic experiments. Genes predicted to encode components of a multienzyme nonribosomal peptide synthetase were identified, as were novel aspects of gene regulation. The availability of techniques for genetic manipulation allows rapid exploration of the features identified for the polysaccharide-digesting gliding bacteroidete F. johnsoniae.

Genes in order:

FJOH_RS19995 (bglX), 1-2280 (+): CAZyme, GH3
FJOH_RS20000, 2643-6797 (+): transcription factor, HTH_AraC,HTH_AraC,DBD-SUPERFAMILY + 0036286,DBD-SUPERFAMILY + 0035607
FJOH_RS20005, 7238-10342 (+): transporter, TC 1.B.14.6.1
FJOH_RS20010, 10401-11924 (+): RagB/SusD family nutrient uptake outer membrane protein
FJOH_RS20015, 11933-13036 (+): hypothetical protein
FJOH_RS20020, 13385-14776 (+): CAZyme, GH10
FJOH_RS20025, 14970-15884 (-): CAZyme, GH16
FJOH_RS20030, 16115-17407 (-): CAZyme, GH8
FJOH_RS20035, 18192-19652 (+): transporter, TC 2.A.2.3.6